RHEA:65112: aculene D + 2-oxoglutarate + O2 = aculene C + succinate + CO2 + H2O

Left side:
- aculene D: CHEBI:155910; formula C14H20O2, charge 0; SMILES CCC1=CC(=O)[C@]2(C)[C@@H]1CC=C(C)C[C@@H]2O
- 2-oxoglutarate [2-oxoglutarate(2−)]: CHEBI:16810; formula C5H4O5, charge -2; SMILES O=C([O-])CCC(=O)C(=O)[O-]
- O2 [dioxygen]: CHEBI:15379; formula O2, charge 0; SMILES O=O
Right side:
- aculene C: CHEBI:155912; formula C14H18O2, charge 0; SMILES CCC1=CC(=O)[C@]2(C)C1=CC=C(C)C[C@@H]2O
- succinate [succinate(2−)]: CHEBI:30031; formula C4H4O4, charge -2; SMILES O=C([O-])CCC(=O)[O-]
- CO2 [carbon dioxide]: CHEBI:16526; formula CO2, charge 0; SMILES O=C=O
- H2O [water]: CHEBI:15377; formula H2O, charge 0; SMILES O
Reaction SMILES (left to right): [H][C@]12CC=C(C)C[C@H](O)[C@]1(C)C(=O)C=C2CC.O=C([O-])CCC(=O)C(=O)[O-].O=O>>CCC1=CC(=O)[C@]2(C)C1=CC=C(C)C[C@@H]2O.O=C([O-])CCC(=O)[O-].O=C=O.[H]O[H]
Status: approved, chemically balanced.

Enzymes curated in Swiss-Prot (1 proteins, 1 organisms):
- Aspergillus aculeatus (strain ATCC 16872 / CBS 172.66 / WB 5094): aneA, Dioxygenase aneA (A0A1L9WUX8; physiological direction left-to-right; experimental; PMID:31618514)

Literature: PMID:31618514
